A compound

## Properties
Formula: C20H19F3N2O4
Exact mass: 408.1297
Mol weight: 408.37

## Classification
Pesticides > Pesticides > Fungicides > Strobilurin fungicides

Name of this compound: Trifloxystrobin
KEGG compound C18562

## Cross-references
CAS: 141517-21-7
PubChem: 124489236
